Protein complexes predicted from mass spectrometry experiments, hu.MAP 3.0, confidence level 6 of 6 (1 is the highest)
Organism: Homo sapiens

Complex 15049.1: MLLT3, MAGEA8, MLLT10, MLLT6, DOT1L, UQCC5, C1orf159
Complex 15050.1: MANBAL, LYRM2, DNAJC11
Complex 15051.1: ZBED1, HARS1, P36544, DHRSX
Complex 15052.1: HOXD10, SMAP1, NPW, POPDC1
Complex 15053.1: ODAM, IRS4, SOX14, EPB42, NISCH
Complex 15054.1: SYNJ2, SH3D19, RTKN2, MICALL1, ASAP3, SH3KBP1, ARAP1, ASAP1
Complex 15055.1: CENPA, CCDC170, MIS18A
Complex 15056.1: SH3BP5, RAB2A, RAB11A, RAB11B, WDR44, RAB11FIP1, RAB11FIP2, SH3BP5L, BICD1
Complex 15057.1: MCC, MSANTD2
Complex 15058.1: TAS2R31, TAS2R50, SLC7A6OS
Complex 15059.1: A1A4F0, IFI35, NMI, PIK3R6, TRIM72, ASRGL1, RPE
Complex 15060.1: TIMM8A, PDYN, C1orf94, SPMIP8, C6orf15, PTRH1, STPG3, ANKRD9, TIMM8B, TIMM13
Complex 15061.1: MYO3B, RAB26
Complex 15062.1: NUDT1, BTBD9, THAP1
Complex 15063.1: SIRT2, DUS3L, GPAM
Complex 15064.1: RFPL4A, FAM90A26, FAM90A1, MTMR14, KDM5B
Complex 15065.1: RXRB, PPARG, ZNF784, FLYWCH2
Complex 15066.1: TOMM70, FDPS, C6orf136
Complex 15067.1: PCDHGA12, OPA3, PCDHGB4, PCDHB14, PCDHB1, PCDHGB7, PCDHGB6, PCDHGB3, PCDHGB2, PCDHGA9, PCDHGA8, PCDHGA4, PCDHGA3, PCDHGA10, PCDHA9, PCDHA11
Complex 15068.1: B4GAT1, PPM1L, TDRD10
Complex 15069.1: RFPL4A, FAM90A26, LONRF3, RFPL4B, FAM90A1, MTMR14, KDM5B
Complex 15070.1: IL6R, FANCC, FAAP100, FANCB, FANCL
Complex 15071.1: OTUD4, WDR93, HEXIM2, MYCBP, SPEF2, ALG13
Complex 15072.1: RBP4, MSRB3
Complex 15073.1: PLCG1, WDR45B, KHDRBS2, PTER
Complex 15074.1: PCDHGA12, NPAP1, PCDHB14, PCDHGA9, PCDHGA8, PCDHGA7, PCDHGA5, PCDHGA4, PCDHGA3, PCDHGA10, PCDHA9
Complex 15075.1: EFCAB14, ACE, CR2, ITGA1, JAG1, NECTIN1, GRAMD2A, MEGF9
Complex 15076.1: HROB, SSC4D, MARS2
Complex 15077.1: DNASE2, MOS, KLK2, CNGB3
Complex 15078.1: TK2, CTNNBIP1
Complex 15079.1: GRIN2A, GRIN2B, HIGD2A
Complex 15080.1: IRAK2, SPOP, TIRAP, ARMCX6, MYD88
Complex 15081.1: GIPC1, APPL2, GIPC3, DOCK10, DOCK9
Complex 15082.1: AP3B1, AP3D1, AP3M2, AP3S2, AP3B2, AP3S1, RNF167, EPB41L3, AP3M1
Complex 15083.1: TOP2A, EIF2S3
Complex 15084.1: IL20, TMEM59L
Complex 15085.1: PZP, IL17RD, RRN3, POLR1H
Complex 15086.1: HIGD1C, ACSM1, SLC22A16, SLC38A12, GBP5
Complex 15087.1: DDX60L, NEIL3, ARHGEF10L
Complex 15088.1: ATMIN, SNX16, EWSR1, CAPN13
